lrp5 (ZFIN:ZDB-GENE-050518-2)
GO-CAM causal activity model. Organism: Danio rerio.

Annotated activities:
- lrp5 acts causally upstream of or within neural crest cell migration [mutant phenotype: PMID 26121341]
- lrp5 acts causally upstream of or within sensory perception of sound [mutant phenotype: PMID 28677207]
- lrp5 acts causally upstream of or within canonical Wnt signaling pathway [mutant phenotype: PMID 19801552]
- lrp5 acts causally upstream of or within embryonic viscerocranium morphogenesis [mutant phenotype: PMID 26121341]
- lrp5 acts causally upstream of or within posterior lateral line neuromast hair cell development [mutant phenotype: PMID 28677207]
- lrp5 acts causally upstream of or within anterior lateral line neuromast hair cell development [mutant phenotype: PMID 28677207]
- lrp5 acts causally upstream of or within otolith morphogenesis [mutant phenotype: PMID 28677207]
- lrp5 acts causally upstream of or within liver development [mutant phenotype: PMID 23484855]